Pathway figure: Prophylactic and Therapeutic HPV Vaccines: Current Scenario and Perspectives
Paper: Prophylactic and Therapeutic HPV Vaccines: Current Scenario and Perspectives. Yicheng Mo, et al. Front Cell Infect Microbiol. 2022;12:909223. PMC9289603, F3

Caption: Signal pathways in progression to cervical cancer. Oncogenes E6 and E7 are overexpressed as the HPV genome is integrated into the host genome. E6 combines with E6AP to degrade p53, and E6 activates the Wnt/β-catenin pathway which increases β-catenin and promotes cell proliferation. E7 acts on the Rb family and disrupts their connection with E2F transcription factors. The interaction of E7 with HDACs leads to chromosome remodeling and genome instability. E6 acts on PDZ protein to inactivate PTEN, resulting in an increase in pAkt and enhancing cell proliferation. E7 enhances the ability of Akt to bind and inactivate Rb, which proves that both E6 and E7 can activate the PI3K/Akt pathway. The interaction between the two oncoproteins and DNMTs leads to abnormal methylation and thus silences tumor suppressor genes. The combined effect of these mechanisms causes the occurrence of tumors.
